Gene cluster studied by experiment.
Organism: Pectobacterium carotovorum subsp. carotovorum
Genome: AY870655.1, 355-2710
Loci: bglYK
Evidence: enzyme activity assay, cosmid library screening
PMID: 22502871

Genes in order:

bglY, 356-1780 (+): CAZyme, GH1
bglK, 1874-2710 (+): BglK

Together, these records describe beta-glucoside degradation locus of Pectobacterium carotovorum subsp. carotovorum (PUL0231).